benzaldehyde:NAD+ oxidoreductase
KEGG reaction R01419

Equation:
Benzaldehyde + NAD+ + H2O <=> Benzoate + NADH + H+

Compounds:
H2O (C00001, H2O)
NAD+ (C00003, C21H28N7O14P2)
NADH (C00004, C21H29N7O14P2)
H+ (C00080, H)
Benzoate (C00180, C7H6O2)
Benzaldehyde (C00261, C7H6O)

Substrate-product pairs:
NAD+ / NADH (RC00001)
Benzoate / Benzaldehyde (RC00075)

Pathways:
Toluene degradation (map00623)
Aminobenzoate degradation (map00627)
Metabolic pathways (map01100)
Microbial metabolism in diverse environments (map01120)
Degradation of aromatic compounds (map01220)

Modules:
Toluene degradation, toluene => benzoate (M00538)

Enzymes:
benzaldehyde dehydrogenase (NAD+) (EC 1.2.1.28)

Orthologs:
benzaldehyde dehydrogenase (NAD) (xylC, K00141)

Cross-references:
RHEA: 11843
